fructosyllysine and glucosyllysine metabolism (MetaCyc pathway; reactions matched in BKMS-react)

-  (EC SPONTANEOUS): aldehydo-D-glucose + L-lysine = N6-(1-deoxy-D-fructos-1-yl)-L-lysine + H2O
   note: |FRAME: FRUCTOSELYSINE| is formed by the non-enzymatic reaction of the aldehyde group of |FRAME: CPD-15374| with the ε-amine of |FRAME: LYS| (the Maillard reaction), followed by a spontaneous isomerization of the sugar, referred to as an Amadori rearrangement |CITS: [2675036]|.; natural substrates
   ids: MetaCyc RXN-20898
-  (EC SPONTANEOUS): keto-D-fructose + L-lysine = N6-(D-glucosyl)-L-lysine + H2O
   note: |FRAME: CPD-21707| is formed by the non-enzymatic reaction of fructose with the ε-amine of lysine, followed by a spontaneous isomerization of the sugar, referred to as Heyns rearrangement |CITS: [2537288]|.; natural substrates
   ids: MetaCyc RXN-20900
-  (EC 2.7.1): [HPr protein]-Npi-phospho-L-histidine + N6-(1-deoxy-D-fructos-1-yl)-L-lysine = [HPr]-L-histidine + N6-(1-deoxy-6-O-phospho-D-fructos-1-yl)-L-lysine
   note: natural substrates, protein
   ids: MetaCyc RXN1QP9-71
-  (EC 2.7.1): [HPr protein]-Npi-phospho-L-histidine + N6-(D-glucosyl)-L-lysine = [HPr]-L-histidine + N6-(6-phospho-D-glucosyl)-L-lysine
   note: natural substrates, protein
   ids: MetaCyc RXN1QP9-72
- no enzyme assigned: N6-(1-deoxy-6-O-phospho-D-fructos-1-yl)-L-lysine + H2O = beta-D-glucose 6-phosphate + L-lysine
   note: natural substrates
   ids: MetaCyc RXN0-963
- no enzyme assigned: H2O + N6-(6-phospho-D-glucosyl)-L-lysine = L-lysine + D-fructofuranose 6-phosphate
   note: natural substrates
   ids: MetaCyc RXN1QP9-73
Gene names in square brackets are Swiss-Prot proteins with that EC number.